lpp
Escherichia coli K-12 MG1655, RegulonDB 14.5

Location: 1757421-1757657, forward strand
Promoter sequences: the transcription start is the capital letter

Genes in order:
1. lpp (b1677): murein lipoprotein

Transcription units:
- lpp, from promoter lpp, start -38 from lpp, sequence aagtgccttcccatcaaaaaaatattctcaacataaaaaactttgtgtaatacttgtaacGctacatggagattaactcaa. Weak evidence, PMID 391404.
- lpp, from promoter lppp2, start -125 from lpp, sequence tgaatccgatggaagcatcctgttttctctcaatttttttatctaaaacccagcgttcgaTgcttctttgagcgaacgatc. Weak evidence, PMID 16336047.
